Regulon: Lysine regulon
Species: Bacillus pumilus SAFR-032
Database: RegPrecise 3
Biological process: Lysine biosynthesis
Effector: Lysine
Regulator family: RF00168
Regulog: Lysine - Bacillales
Regulator type: RNA regulatory element
Size: 2 genes in 2 operons
Method: comparative genomics reconstruction; positions are relative to the first gene's start codon

Regulated operons:
Operon yvsH
  Element: TCAGTGAGGTAGAGG... at -369 (score 115.7)
  yvsH (BPUM_2995): Putative lysine permease
Operon lysC
  Element: TGTTGAAGATAGAGG... at -319 (score 137.1)
  lysC (BPUM_2505): Aspartokinase (EC 2.7.2.4)
